N-acetylglucosamine degradation II

Source: MetaCyc pathway diagram

Processes:
1. ATP + N-acetyl-D-glucosamine => N-acetyl-D-glucosamine 6-phosphate + ADP + H+
   catalysed by: N-acetylglucosamine kinase; NagK (inhibited by ADP); RokA
2. H2O + N-acetyl-D-glucosamine 6-phosphate => D-glucosamine 6-phosphate + acetate
   catalysed by: NagA (needs or is activated by Zn2+) (inhibited by acetate, D-glucosamine 6-phosphate, F6P); NagA; NagA (needs or is activated by Co2+) (inhibited by Cu2+, p-chloromercuribenzoate, EDTA, N-ethylmaleimide)
3. α-D-glucosamine 6-phosphate + H2O <=> F6P + ammonium
   catalysed by: PII-UMP + NagB + PtsH + YhcJ (needs or is activated by N-acetyl-D-glucosamine 6-phosphate) (inhibited by 2-deoxy-2-amino glucitol-6-phosphate); glucosamine-6-phosphate deaminase; GlmD; NagB; glucosamine 6-phosphate isomerase 1 (inhibited by N-ethylmaleimide, 2-deoxy-2-amino glucitol-6-phosphate, iodoacetamide)

Identifier: PWY-6517
